YNL046W (SGD:S000004991)
Organism: Saccharomyces cerevisiae S288C
Type: Gene Ontology causal activity model

Annotated activities:
- YNL046W has no recorded molecular function [GO_REF:0000015]
- YNL046W has no recorded biological process [GO_REF:0000015]
Other statements:
- YNL046W (located in endoplasmic reticulum) [PMID 14562095]
- YNL046W (located in nucleus) [PMID 26928762]